Reaction: diphosphate + lydicene = (2E,6E,10E)-geranylgeranyl diphosphate
Mass and charge balanced.
Compounds:
- diphosphate (MNXM11; chebi:33019), HO7P2, charge -3, SMILES [H]OP(=O)([O-])OP(=O)([O-])[O-]
- lydicene (MNXM1378660; chebi:194193), C20H32, charge 0, SMILES CC1=CC[C@]2(C)CC[C@@]3(C)CCC(C)(C)CC3=C2CC1
- (2E,6E,10E)-geranylgeranyl diphosphate (MNXM728266; chebi:58756), C20H33O7P2, charge -3, SMILES CC(C)=CCC/C(C)=C/CC/C(C)=C/CC/C(C)=C/COP(=O)([O-])OP(=O)([O-])[O-]

The same reaction in each source database:
- KEGG: Geranylgeranyl diphosphate <=> Lydicene + Diphosphate
- MetaCyc: geranylgeranyl diphosphate => lydicene + diphosphate
- Rhea: (2E,6E,10E)-geranylgeranyl diphosphate = lydicene + diphosphate

Names: geranylgerany-diphosphate diphosphate-lyase (lydicene-forming); lydicene synthase
EC numbers: 4.2.3.210 (lydicene synthase)
Source identifiers: KEGG R13103, MetaCyc RXN-23540, Rhea 75183
MetaNetX MNXR202236
